MNXR183095: reaction in the MetaNetX namespace

Reaction: UDP + Type IB glycolipid = UDP-alpha-D-galactose + IV2Fuc-Lc4Cer
Not balanced or not checked.
Compounds:
- UDP (MNXM1102128; chebi:58223), C9H11N2O12P2, charge -3, SMILES O=C1C=CN([C@@H]2O[C@H](COP(=O)([O-])OP(=O)([O-])[O-])[C@@H](O)[C@H]2O)C(=O)N1
- Type IB glycolipid (MNXM163600; biggM:galfucgalacglcgalgluside_hs), C57H99N2O32*, charge 0, SMILES [*]C(=O)N[C@@H](CO[C@@H]1O[C@H](CO)[C@@H](O[C@@H]2O[C@H](CO)[C@H](O)[C@H](O[C@@H]3O[C@H](CO)[C@@H](O)[C@H](O[C@@H]4O[C@H](CO)[C@H](O)[C@H](O[C@H]5O[C@H](CO)[C@H](O)[C@H](O)[C@H]5O)[C@H]4O[C@@H]4O[C@@H](C)[C@@H](O)[C@@H](O)[C@@H]4O)[C@H]3NC(C)=O)[C@H]2O)[C@H](O)[C@H]1O)[C@H](O)/C=C/CCCCCCCCCCCCC
- UDP-alpha-D-galactose (MNXM1104754; chebi:66914), C15H22N2O17P2, charge -2, SMILES O=C1C=CN([C@@H]2O[C@H](COP(=O)([O-])OP(=O)([O-])O[C@H]3O[C@H](CO)[C@H](O)[C@H](O)[C@H]3O)[C@@H](O)[C@H]2O)C(=O)N1
- IV2Fuc-Lc4Cer (MNXM527566; seedM:cpd21535), C36H60N2O27*2, charge 0, SMILES [*]C(=O)N[C@@H](CO[C@@H]1O[C@H](CO)[C@@H](O[C@@H]2O[C@H](CO)[C@H](O)[C@H](O[C@@H]3O[C@H](CO)[C@@H](O)[C@H](O[C@@H]4O[C@H](CO)[C@H](O)[C@H](O)[C@H]4O[C@@H]4O[C@@H](C)[C@@H](O)[C@@H](O)[C@@H]4O)[C@H]3NC(C)=O)[C@H]2O)[C@H](O)[C@H]1O)[C@@H]([*])O

The same reaction in each source database:
- ModelSEED rxn39631: UDP-galactose + IV2Fuc-Lc4Cer = UDP + Type IB glycolipid
